# PerR regulon

Organism: Bacteroides ovatus ATCC 8483
Source: RegPrecise 3
Regulator type: Transcription factor
Regulation mode: repressor
Size: 5 genes in 3 operons
Method: comparative genomics reconstruction; positions are relative to the first gene's start codon

Regulated operons:
Operon BT1211-cydA-cydB
  Site: ATATTTGTACTCATTACAAATTA at -35 (score 6.2)
  BT1211 (BACOVA_03967): hypothetical protein
  cydA (BACOVA_03968): Cytochrome d ubiquinol oxidase subunit I (EC 1.10.3.-)
  cydB (BACOVA_03969): Cytochrome d ubiquinol oxidase subunit II (EC 1.10.3.-)
Operon PF01637
  Site: ATATTTGTAATAATTGTATTTAT at -33 (score 5.6)
  PF01637 (BACOVA_02789): Archaeal ATPase family protein
Operon perR
  Site: ATAATTGTAATGAATACAACTTT at -40 (score 6.3)
  perR (BACOVA_00376): Peroxide stress regulator PerR, Fur family

Biological process: Peroxide stress response; Oxidative stress response
Effector: Hydrogen peroxide
Regulator family: FUR
Regulator locus tag: BACOVA_00376
Regulog: PerR - Bacteroidaceae
